Lanostane sterols
=================

SwissLipids class SLM:000501264.
Parent class: Lanostane derivatives
ChEBI: CHEBI:131637
Lipid structures in the class: 10